A mathematical model (Homo sapiens)

- 4_Hydroxyphenylpyruvate [mito]: symbol CC00919_mito
- TAG182_202_204 [micro]: symbol CC00187_micro
- Methylthioribose_1P [cyto]: symbol CC02315_cyto
- DG160_161_P [mito]: symbol CC00070_mito
- dATP [mito]: symbol CC00349_mito
- Cerd181_180 [lyso]: symbol CC00201_lyso
- Myristoyl_CoA [cyto]: symbol CC01191_cyto
- PI182_202 [micro]: symbol CC00131_micro
- Succinate [mito]: symbol CC00269_mito
- trans_Octadec_2_enoyl_CoA [mito]: symbol CC00034_mito
- THF [cyto]: symbol CC00322_cyto
- TAG182_204_226 [cyto]: symbol CC00179_cyto
- 1MG160_3P [cyto]: symbol CC00055_cyto
- Cholesterol_ester_pool [cyto]: symbol CC02172_cyto
- PC180_181 [micro]: symbol CC00095_micro
- dCDP [cyto]: symbol CC00726_cyto
- Oxalate [cyto]: symbol CC00415_cyto
- TAG182_202_203 [lyso]: symbol CC00186_lyso
- Ethanolamine_P [cyto]: symbol CC00513_cyto
- Pyruvate [mito]: symbol CC00252_mito
- Tropomyosin_beta_chain [cyto]: symbol CC00007_cyto
- Butyryl_CoA [cyto]: symbol CC00354_cyto
- O2. [mito]: symbol CC00725_mito
- TAG160_161_181 [micro]: symbol CC00151_micro
- NH4+ [micro]: symbol CC00985_micro
- TAG160_161_226 [cyto]: symbol CC00160_cyto
- CDP_DG181_181 [mito]: symbol CC02463_mito
- ADP [micro]: symbol CC00238_micro
- PG182_183 [mito]: symbol CC00117_mito
- TAG180_181_204 [lyso]: symbol CC00166_lyso
- GTP [mito]: symbol CC00271_mito
- Stearoyl_CoA [peroxy]: symbol CC00558_peroxy
- 1_Methylnicotinamide [cyto]: symbol CC01237_cyto
- Sedoheptulose_7P [cyto]: symbol CC01655_cyto
- Cysteate [cyto]: symbol CC00617_cyto
- PC182_203 [lyso]: symbol CC00098_lyso
- UDP_N_acetyl_D_galactosamine [cyto]: symbol CC00410_cyto
- DG182_202 [lyso]: symbol CC00067_lyso
- Inositol_1P [cyto]: symbol CC00918_cyto
- Cholesterol_ester_palmn [cyto]: symbol CC02217_cyto
- TAG182_203_204 [lyso]: symbol CC00181_lyso
- Putrescine [mito]: symbol CC00352_mito
- ApoE [cyto]: symbol CC00229_cyto
- D_3_Amino_isobutanoate [cyto]: symbol CC00935_cyto
- lauric_acid [lyso]: symbol CC02367_lyso
- Zymosterol [micro]: symbol CC01670_micro
- NH4+ [peroxy]: symbol CC00985_peroxy
- ADP [peroxy]: symbol CC00238_peroxy
- NADH [cyto]: symbol CC00234_cyto
- Isopentenyl_PP [cyto]: symbol CC00347_cyto
- PS182_202 [micro]: symbol CC00091_micro
- DG160_161 [lyso]: symbol CC00062_lyso
- 4_Imidazolone_5_propanoate [cyto]: symbol CC01377_cyto
- Palmitoyl_CoA [mito]: symbol CC00370_mito
- 2_Deoxy_D_ribose_5P [cyto]: symbol CC00710_cyto
- Ribulose [cyto]: symbol CC00484_cyto
- Ribose_1P [micro]: symbol CC00676_micro
- L_2_Amino_acetoacetate [mito]: symbol CC01349_mito
- LPC204_00 [lyso]: symbol CC00213_lyso
- PE182_204 [mito]: symbol CC00105_mito
- 3_Oxopropanoate [mito]: symbol CC00423_mito
- Citrulline [cyto]: symbol CC00497_cyto
- PG182_181 [mito]: symbol CC00118_mito
- TAG160_161_205 [cyto]: symbol CC00157_cyto
- Hexadecanal [cyto]: symbol CC00625_cyto
- Acetoacetyl_CoA [cyto]: symbol CC00502_cyto
- PE182_202 [micro]: symbol CC00107_micro
- PC225_226 [mito]: symbol CC00100_mito
- Isopentenyl_PP [peroxy]: symbol CC00347_peroxy
- Octanoate [cyto]: symbol CC00219_cyto
- Glycine [peroxy]: symbol CC00265_peroxy
- _S__3_Hydroxybutyryl_CoA [mito]: symbol CC00906_mito
- PI182_203 [mito]: symbol CC00130_mito
- Glucose_6P [cyto]: symbol CC00314_cyto
- Geranylgeranyl_PP [peroxy]: symbol CC00519_peroxy
- Ribose [cyto]: symbol CC00339_cyto
- CMP_NeuNGc [cyto]: symbol CC01382_cyto
- Nicotinate [ext]: symbol CC00450_ext
- PI160_161 [micro]: symbol CC00126_micro
- myristic_acid [lyso]: symbol CC02368_lyso
- 10_Formyl_THF [mito]: symbol CC00432_mito
- VLDL [lyso]: symbol CC02160_lyso
- PS203_204 [mito]: symbol CC00093_mito
- CDP_DG180_181 [lyso]: symbol CC00079_lyso
- Pyridoxine_P [cyto]: symbol CC00679_cyto
- DG203_182_P [cyto]: symbol CC02458_cyto
- PC182_203 [mito]: symbol CC00098_mito
- Acetyl adenylate [cyto]: symbol CC01891_cyto
- Threonine [mito]: symbol CC00399_mito
- _2E__Dodecenoyl_CoA [mito]: symbol CC01298_mito
- Thymine [mito]: symbol CC00390_mito
- Xanthosine [cyto]: symbol CC01058_cyto
- Cholesterol_ester_palm [lyso]: symbol CC02216_lyso
- TAG160_161_203 [lyso]: symbol CC00155_lyso
- CDP_DG204_182 [mito]: symbol CC02465_mito
- Presqualene_PP [micro]: symbol CC01338_micro
- Triacylglycerol_pool [lyso]: symbol CC02173_lyso
- PC204_224 [mito]: symbol CC00096_mito
- DG182_204_P [mito]: symbol CC00073_mito
- 3_Hydroxyisobutyryl_CoA [peroxy]: symbol CC01443_peroxy
- UDP_N_acetylglucosamine [cyto]: symbol CC00270_cyto
- O2 [micro]: symbol CC00237_micro
- Glyoxylate [peroxy]: symbol CC00274_peroxy
- PI204_224 [micro]: symbol CC00128_micro
- Guanidinoacetate [cyto]: symbol CC00659_cyto
- 2_Deoxy_D_ribose_1P [cyto]: symbol CC00709_cyto
- Arachidonoyl_CoA [peroxy]: symbol CC00146_peroxy
- 4__2_Aminophenyl__2,4_dioxobutanoate [cyto]: symbol CC00961_cyto
- L_erythro_4_Hydroxyglutamate [mito]: symbol CC01882_mito
- TAG160_161_161 [lyso]: symbol CC00149_lyso
- TAG180_181_224 [cyto]: symbol CC00168_cyto
- Homocarnosine [cyto]: symbol CC00796_cyto
- Propinol adenylate [mito]: symbol CC01887_mito
- _2E__Hexenoyl_ACP [cyto]: symbol CC01810_cyto
- Orotidine_5P [cyto]: symbol CC00889_cyto
- _R__3_Hydroxybutanoyl_ACP [cyto]: symbol CC01541_cyto
- PC160_161 [micro]: symbol CC00094_micro
- DPG [cyto]: symbol CC00911_cyto
- Inosine [cyto]: symbol CC00475_cyto
- PRPP [cyto]: symbol CC00337_cyto
- Stearoyl_ACP [cyto]: symbol CC02184_cyto
- GalCerd181_180 [cyto]: symbol CC00205_cyto
- 2_Oxoglutaramate [cyto]: symbol CC00811_cyto
- PS204_224 [cyto]: symbol CC00088_cyto
- Glycogenin [cyto]: symbol CC02323_cyto
- Decanoyl_CoA [mito]: symbol CC01633_mito
- DG225_226_P [mito]: symbol CC00076_mito
- 4alpha_Methylzymosterol_4_carboxylate [micro]: symbol CC02303_micro
- Glycerone [cyto]: symbol CC00395_cyto
- PI204_224 [mito]: symbol CC00128_mito
- N_Methyltryptamine [cyto]: symbol CC01943_cyto
- Serine [ext]: symbol CC00288_ext
- Cerd181_180_1P [cyto]: symbol CC00203_cyto
- DHAP [mito]: symbol CC00329_mito
- CDP_DG160_161 [cyto]: symbol CC00078_cyto
- CDP_DG182_183 [cyto]: symbol CC02461_cyto
- TAG182_202_224 [micro]: symbol CC00189_micro
- Xanthine [mito]: symbol CC00540_mito
- Methionine [cyto]: symbol CC00295_cyto
- PS203_204 [cyto]: symbol CC00093_cyto
- TAG182_203_203 [cyto]: symbol CC00180_cyto
- Ribose_1P [cyto]: symbol CC00676_cyto
- 3PG [micro]: symbol CC00406_micro
- dUDP [cyto]: symbol CC00988_cyto
- Glycerol [ext]: symbol CC00334_ext
- decanoic_acid [cyto]: symbol CC02366_cyto
- Stearoyl_CoA [cyto]: symbol CC00558_cyto
- CL204_182_182_182 [mito]: symbol CC00137_mito
- Docosapentaenoyl_CoA [peroxy]: symbol CC00142_peroxy
- Glucuronate [cyto]: symbol CC00402_cyto
- 1MG204_3P [cyto]: symbol CC00058_cyto
- Eicosapentaenoyl_CoA [mito]: symbol CC00147_mito
- 3_Hydroxypropionyl_CoA [mito]: symbol CC01776_mito
- Asparagine [ext]: symbol CC00368_ext
- TAG160_161_224 [micro]: symbol CC00158_micro
- Tropomyosin_alpha3_chain [cyto]: symbol CC00008_cyto
- Acetoacetate [mito]: symbol CC00379_mito
- TAG180_181_226 [micro]: symbol CC00170_micro
- Glycogenin_G7 [cyto]: symbol CC02329_cyto
- Homogentisate [cyto]: symbol CC00643_cyto
- PS182_202 [cyto]: symbol CC00091_cyto
- Methacrylyl_CoA [mito]: symbol CC01342_mito
- Glycerol [cyto]: symbol CC00334_cyto
- PI182_204 [micro]: symbol CC00129_micro
- PS_pool [lyso]: symbol CC00022_lyso
- Eicosatetraenoic_acid [micro]: symbol CC00026_micro
- TAG182_203_225 [micro]: symbol CC00184_micro
- Taurine [peroxy]: symbol CC00442_peroxy
- Malonyl_CoA [micro]: symbol CC00306_micro
- Cerd180_160 [cyto]: symbol CC00198_cyto
- PS182_203 [cyto]: symbol CC00090_cyto
- Lignocerate [ext]: symbol CC02007_ext
- TAG180_181_181 [micro]: symbol CC00161_micro
- AMP [micro]: symbol CC00250_micro
- CoA [mito]: symbol CC00240_mito
- DG180_181_P [mito]: symbol CC00071_mito
- TAG180_181_226 [lyso]: symbol CC00170_lyso
- AICAR [cyto]: symbol CC01554_cyto
- DG182_181_P [cyto]: symbol CC02456_cyto
- GMP [cyto]: symbol CC00361_cyto
- UDP_galactose [micro]: symbol CC00277_micro
- PS225_226 [lyso]: symbol CC00092_lyso
- dTTP [cyto]: symbol CC00588_cyto
- Formamidopyrimidine nucleoside triphosphate [cyto]: symbol CC01870_cyto
- Linoleate [lyso]: symbol CC01016_lyso
- _2E__Tetradecenoyl_CoA [mito]: symbol CC01632_mito
- PG182_182 [mito]: symbol CC00116_mito
- 2,5_Diamino_6__5_triphosphoryl_3,4_trihydroxy_2_oxopentyl__ amino_4_oxopyrimidine [cyto]: symbol CC01929_cyto
- PC204_224 [micro]: symbol CC00096_micro
- Eicosapentaenoyl_CoA [peroxy]: symbol CC00147_peroxy
- Tryptophan [cyto]: symbol CC00300_cyto
- Benzoylsuccinyl_CoA [peroxy]: symbol CC02015_peroxy
- Cysteamine [cyto]: symbol CC01043_cyto
- Mercaptopyruvate [mito]: symbol CC00820_mito
- Elaidate [ext]: symbol CC01050_ext
- Isoleucine [mito]: symbol CC00554_mito
- Hydroxymethylglutathione [cyto]: symbol CC02316_cyto
- L_Carnitine [cyto]: symbol CC00490_cyto
- Linoleoyl_CoA [mito]: symbol CC02180_mito
- TAG160_161_161 [cyto]: symbol CC00149_cyto
- D_4_Hydroxy_2_oxoglutarate [mito]: symbol CC01881_mito
- HMG_CoA [peroxy]: symbol CC00522_peroxy
- Glyoxylate [cyto]: symbol CC00274_cyto
- FADH2 [micro]: symbol CC00990_micro
- CDP_DG204_222 [mito]: symbol CC00080_mito
- Inosine [ext]: symbol CC00475_ext
- Eicosadienoic_acid [peroxy]: symbol CC00144_peroxy
- PI182_203 [micro]: symbol CC00130_micro
- Oleate [micro]: symbol CC00730_micro
- Citrate [mito]: symbol CC00373_mito
- Acetoacetate [ext]: symbol CC00379_ext
- 5_Formiminotetrahydrofolate [cyto]: symbol CC00703_cyto
- dCMP [cyto]: symbol CC00437_cyto
- Linoleate [ext]: symbol CC01016_ext
- L_Carnitine [micro]: symbol CC00490_micro
- Propanoate [lyso]: symbol CC00378_lyso
- Cysteine [ext]: symbol CC00319_ext
- N_Acetylputrescine [cyto]: symbol CC01207_cyto
- Dehydroalanine [cyto]: symbol CC01126_cyto
- Leucine [ext]: symbol CC00341_ext
- Propanoate [cyto]: symbol CC00378_cyto
- CoA [micro]: symbol CC00240_micro
- Thiamin_PP [peroxy]: symbol CC00291_peroxy
- Octanoyl_CoA [mito]: symbol CC01089_mito
- Acetoacetyl_CoA [peroxy]: symbol CC00502_peroxy
- PE182_204 [micro]: symbol CC00105_micro
- N_Acetylglucosamine_1P [cyto]: symbol CC01476_cyto
- 1MG203_3P [cyto]: symbol CC00061_cyto
- 1MG181_3P [mito]: symbol CC02453_mito
- Methylimidazole acetaldehyde [cyto]: symbol CC01843_cyto
- TAG180_181_224 [micro]: symbol CC00168_micro
- GalCerd181_160 [cyto]: symbol CC00204_cyto
- Uracil [cyto]: symbol CC00326_cyto
- UMP [cyto]: symbol CC00325_cyto
- Ornithine [cyto]: symbol CC00299_cyto
- Docosahexaenoic_acid [cyto]: symbol CC00031_cyto
- DG181_181_P [cyto]: symbol CC02457_cyto
- Eicosadienoic_acid [ext]: symbol CC00144_ext
- TAG160_161_204 [lyso]: symbol CC00156_lyso
- 2_Lysolecithin_pool [lyso]: symbol CC02212_lyso
- Dihomo_gamma_linolenoyl_CoA [cyto]: symbol CC02420_cyto
- Cerd181_160 [cyto]: symbol CC00200_cyto
- AKG [mito]: symbol CC00255_mito
- PI160_161 [mito]: symbol CC00126_mito
- Sarcosine [cyto]: symbol CC00417_cyto
- Isocitrate [mito]: symbol CC00486_mito
- 6_Phospho_D_gluconate [micro]: symbol CC00512_micro
- CTP [cyto]: symbol CC00286_cyto
- LPC160_00 [lyso]: symbol CC00210_lyso
- Docosatetraenoyl_CoA [cyto]: symbol CC00143_cyto
- Proline [cyto]: symbol CC00365_cyto
- CDP_DG182_202 [lyso]: symbol CC00083_lyso
- Eicosadienoic_acid [cyto]: symbol CC00144_cyto
- 7_Dehydrodesmosterol [peroxy]: symbol CC01593_peroxy
- Glycogenin_G4G7 [cyto]: symbol CC02326_cyto
- sn_Glycerol_3P [cyto]: symbol CC00315_cyto
- Guanosine [cyto]: symbol CC00542_cyto
- 4alpha_Methylzymosterol_4_carboxylate [peroxy]: symbol CC02303_peroxy
- Thymine [ext]: symbol CC00390_ext
- Galactose [lyso]: symbol CC00342_lyso
- AIR [cyto]: symbol CC01328_cyto
- Alanine [ext]: symbol CC00268_ext
- GTP [cyto]: symbol CC00271_cyto
- beta_Alanine [cyto]: symbol CC00320_cyto
- Cholesterol_ester_lin [cyto]: symbol CC02220_cyto
- TAG180_181_182 [micro]: symbol CC00162_micro
- PS204_224 [lyso]: symbol CC00088_lyso
- 6_Phospho_D_gluconate [peroxy]: symbol CC00512_peroxy
- TAG182_204_225 [micro]: symbol CC00178_micro
- Formaldehyde [cyto]: symbol CC00290_cyto
- Butyryl_CoA [mito]: symbol CC00354_mito
- N_Acetylneuraminate [cyto]: symbol CC00464_cyto
- Propanoyl_CoA [cyto]: symbol CC00321_cyto
- Carbamoyl_P [mito]: symbol CC00384_mito
- Taurine [cyto]: symbol CC00442_cyto
- DG182_202_P [mito]: symbol CC00075_mito
- PI180_181 [cyto]: symbol CC00127_cyto
- _2E__Octadecenoyl_ACP [cyto]: symbol CC02295_cyto
- S_Glutaryldihydrolipoamide [mito]: symbol CC01931_mito
- PS182_203 [micro]: symbol CC00090_micro
- Urocanate [cyto]: symbol CC00754_cyto
- Protein N6,N6,N6_trimethyl_L_lysine [cyto]: symbol CC01727_cyto
- Oleate [lyso]: symbol CC00730_lyso
- UDP_glucose [mito]: symbol CC00258_mito
- Uridine [cyto]: symbol CC00479_cyto
- PS180_181 [lyso]: symbol CC00087_lyso
- SM_d181_160 [micro]: symbol CC00208_micro
- 3_Methylcrotonyl_CoA [mito]: symbol CC01267_mito
- N1_Methyl_2_pyridone_5_carboxamide [cyto]: symbol CC01848_cyto
- 2_Methylbutyryl_CoA [mito]: symbol CC00852_mito
- Argininosuccinate [cyto]: symbol CC01333_cyto
- Pyruvate [ext]: symbol CC00252_ext
- Asparagine [mito]: symbol CC00368_mito
- _R__Mevalonate [cyto]: symbol CC00563_cyto
- DG180_181 [lyso]: symbol CC00063_lyso
- Oleate [ext]: symbol CC00730_ext
- CDP_DG160_161 [lyso]: symbol CC00078_lyso
- Cholesterol_ester_ala [cyto]: symbol CC02221_cyto
- Glucono_1,5_lactone_6P [peroxy]: symbol CC00953_peroxy
- Fumarate [mito]: symbol CC00340_mito
- 6_Lactoyl_5,6,7,8_tetrahydropterin [cyto]: symbol CC01474_cyto
- Alanine [mito]: symbol CC00268_mito
- Octanoate [ext]: symbol CC00219_ext
- DG204_182_P [mito]: symbol CC02459_mito
- Deoxyguanosine [ext]: symbol CC00500_ext
- PE204_224 [mito]: symbol CC00104_mito
- 3_Phosphonooxypyruvate [cyto]: symbol CC01302_cyto
- 1MG204_3P [mito]: symbol CC00058_mito
- Adenosine [ext]: symbol CC00416_ext
- PC180_181 [cyto]: symbol CC00095_cyto
- GSH [cyto]: symbol CC00276_cyto
- Docosatetraenoic_acid [cyto]: symbol CC00028_cyto
- Acetate [ext]: symbol CC00262_ext
- Dephospho_CoA [cyto]: symbol CC00795_cyto
- Arachidonoyl_CoA [mito]: symbol CC00146_mito
- Malonyl_CoA [mito]: symbol CC00306_mito
- 1MG224_3P [mito]: symbol CC00059_mito
- 3PG [mito]: symbol CC00406_mito
- Acetyl_CoA [cyto]: symbol CC00253_cyto
- PC182_204 [micro]: symbol CC00097_micro
- Glucose [ext]: symbol CC00260_ext
- Palmitate [ext]: symbol CC00446_ext
- TAG160_161_183 [micro]: symbol CC00153_micro
- PE225_226 [mito]: symbol CC00108_mito
- CDP_DG182_202 [cyto]: symbol CC00083_cyto
- Guanine [cyto]: symbol CC00439_cyto
- SAH [cyto]: symbol CC00251_cyto
- NADPH [cyto]: symbol CC00235_cyto
- _2E__Hexadecenoyl_ACP [cyto]: symbol CC01825_cyto
- CL182_181_181_181 [mito]: symbol CC00138_mito
- TAG182_204_225 [cyto]: symbol CC00178_cyto
- Serine [mito]: symbol CC00288_mito
- Acetyl_CoA [micro]: symbol CC00253_micro
- Fructose [cyto]: symbol CC00317_cyto
- Dimethylglycine [mito]: symbol CC00850_mito
- ApoA1 [lyso]: symbol CC00224_lyso
- ApoB100 [cyto]: symbol CC00225_cyto
- Cerd181_160 [micro]: symbol CC00200_micro
- PC_pool [lyso]: symbol CC00019_lyso
- dUMP [mito]: symbol CC00529_mito
- TAG160_161_181 [lyso]: symbol CC00151_lyso
- Acetoacetate [peroxy]: symbol CC00379_peroxy
- Mannose_1P [cyto]: symbol CC00686_cyto
- Adenine [cyto]: symbol CC00364_cyto
- 3_Keto_4_methylzymosterol [micro]: symbol CC02304_micro
- Deoxythymidine [mito]: symbol CC00047_mito
- N_Acetylspermine [cyto]: symbol CC00014_cyto
- TAG182_204_204 [lyso]: symbol CC00175_lyso
- AMP [mito]: symbol CC00250_mito
- TAG182_204_204 [cyto]: symbol CC00175_cyto
- Eicosadienoic_acid [lyso]: symbol CC00144_lyso
- PI180_181 [mito]: symbol CC00127_mito
- Deamido_NAD [cyto]: symbol CC00784_cyto
- Eicosapentaenoic_acid [micro]: symbol CC00025_micro
- PE182_203 [micro]: symbol CC00106_micro
- DG203_182_P [mito]: symbol CC02458_mito
- TAG180_181_203 [cyto]: symbol CC00165_cyto
- _2E__Octenoyl_ACP [cyto]: symbol CC01813_cyto
- Linolenate [lyso]: symbol CC01977_lyso
- Spermidine [cyto]: symbol CC00489_cyto
- GDP [mito]: symbol CC00263_mito
- Butyrate [mito]: symbol CC00443_mito
- Tyrosine [ext]: symbol CC00305_ext
- PE203_204 [mito]: symbol CC00109_mito
- Ascorbate [ext]: symbol CC00294_ext
- Acrylyl_CoA [mito]: symbol CC00799_mito
- PE182_202 [lyso]: symbol CC00107_lyso
- Sphingosine_1P [cyto]: symbol CC01921_cyto
- Pyridoxal [cyto]: symbol CC00447_cyto
- _R__5_Phosphomevalonate [peroxy]: symbol CC00890_peroxy
- 6_Phospho_D_gluconate [cyto]: symbol CC00512_cyto
- 2_Aminomuconate semialdehyde [cyto]: symbol CC01406_cyto
- TAG203_204_225 [micro]: symbol CC00196_micro
- gamma_Linolenate [micro]: symbol CC01976_micro
- Oleate [cyto]: symbol CC00730_cyto
- Ribulose_5P [micro]: symbol CC00408_micro
- GalCerd181_160 [lyso]: symbol CC00204_lyso
- dUMP [cyto]: symbol CC00529_cyto
- CDP [mito]: symbol CC00330_mito
- Creatine [ext]: symbol CC00480_ext
- lauric_acid [cyto]: symbol CC02367_cyto
- TAG203_204_204 [lyso]: symbol CC00193_lyso
- PI182_204 [mito]: symbol CC00129_mito
- TAG160_161_202 [lyso]: symbol CC00154_lyso
- Dihomo_gamma_linolenate [ext]: symbol CC02296_ext
- Spermidine [mito]: symbol CC00489_mito
- SAICAR [cyto]: symbol CC01576_cyto
- Cerd180_180 [cyto]: symbol CC00199_cyto
- Pyridoxal_P [cyto]: symbol CC00248_cyto
- TAG182_203_204 [cyto]: symbol CC00181_cyto
- Hypoxanthine [cyto]: symbol CC00458_cyto
- PS203_204 [micro]: symbol CC00093_micro
- dADP [mito]: symbol CC00412_mito
- Butyrate [cyto]: symbol CC00443_cyto
- NH3 [ext]: symbol CC00244_ext
- Tetradecanoyl_ACP [cyto]: symbol CC01823_cyto
- _R__5_Diphosphomevalonate [peroxy]: symbol CC00905_peroxy
- Dihomo_gamma_linolenoyl_ACP [cyto]: symbol CC02297_cyto
- Betaine aldehyde [mito]: symbol CC00655_mito
- S__2_Methylpropanoyl__dihydrolipoamide [mito]: symbol CC01512_mito
- Pyridoxamine_P [cyto]: symbol CC00695_cyto
- GSH [mito]: symbol CC00276_mito
- NADH [micro]: symbol CC00234_micro
- DG203_204_P [mito]: symbol CC00077_mito
- PS182_204 [lyso]: symbol CC00089_lyso
- Docosahexaenoyl_CoA [cyto]: symbol CC00145_cyto
- TAG160_161_225 [lyso]: symbol CC00159_lyso
- Myosin7 [cyto]: symbol CC00003_cyto
- Hypoxanthine [peroxy]: symbol CC00458_peroxy
- PI225_226 [lyso]: symbol CC00132_lyso
- CDP_DG203_204 [mito]: symbol CC00085_mito
- PE160_161 [cyto]: symbol CC00102_cyto
- TAG160_161_183 [cyto]: symbol CC00153_cyto
- 5_Phosphoribosyl_4_carboxy_5_aminoimidazole [cyto]: symbol CC01567_cyto
- Linolenate [cyto]: symbol CC01977_cyto
- PGP182_183 [mito]: symbol CC00111_mito
- Choline [ext]: symbol CC00332_ext
- TAG182_202_224 [cyto]: symbol CC00189_cyto
- 4_Aminobutyrate [ext]: symbol CC00504_ext
- PC160_161 [cyto]: symbol CC00094_cyto
- Glycine [mito]: symbol CC00265_mito
- LPC182_00 [micro]: symbol CC00214_micro
- Tetracosapentaenoic_acid [ext]: symbol CC00044_ext
- PE180_181 [micro]: symbol CC00103_micro
- Creatine [mito]: symbol CC00480_mito
- PE182_202 [cyto]: symbol CC00107_cyto
- UDP [mito]: symbol CC00245_mito
- CDP_DG182_203 [lyso]: symbol CC00082_lyso
- stearidonic acid [ext]: symbol CC02423_ext
- DG182_204_P [cyto]: symbol CC00073_cyto
- Farnesyl_PP [cyto]: symbol CC00582_cyto
- Choline [cyto]: symbol CC00332_cyto
- DG204_224_P [cyto]: symbol CC00072_cyto
- 5_Phosphoribosylformylglycinamidine [cyto]: symbol CC01549_cyto
- 7_Dehydrodesmosterol [micro]: symbol CC01593_micro
- TAG160_161_224 [lyso]: symbol CC00158_lyso
- Uridine [mito]: symbol CC00479_mito
- TAG203_204_204 [micro]: symbol CC00193_micro
- TAG160_161_183 [lyso]: symbol CC00153_lyso
- Carnosine [cyto]: symbol CC00541_cyto
- Glycolate [cyto]: symbol CC00375_cyto
- 2_Oxobutyrate [mito]: symbol CC00328_mito
- GDP_mannose [cyto]: symbol CC00318_cyto
- TAG182_204_226 [lyso]: symbol CC00179_lyso
- DG203_204 [cyto]: symbol CC00069_cyto
- NADPH [peroxy]: symbol CC00235_peroxy
- NH4+ [mito]: symbol CC00985_mito
- LPC00_181 [lyso]: symbol CC00212_lyso
- 2,5_Diaminopyrimidine nucleoside triphosphate [cyto]: symbol CC01871_cyto
- Choline [mito]: symbol CC00332_mito
- Glycogenin_G4G4 [cyto]: symbol CC02327_cyto
- Farnesyl_PP [peroxy]: symbol CC00582_peroxy
- SM_d181_160 [lyso]: symbol CC00208_lyso
- Alanine [peroxy]: symbol CC00268_peroxy
- TAG180_181_202 [micro]: symbol CC00164_micro
- HDL [micro]: symbol CC02155_micro
- TAG182_202_205 [lyso]: symbol CC00188_lyso
- Thioredoxin [mito]: symbol CC00509_mito
- Inositol_1P [lyso]: symbol CC00918_lyso
- Ribulose_5P [cyto]: symbol CC00408_cyto
- 2_Aminoadipate 6_semialdehyde [mito]: symbol CC01450_mito
- N_Ribosylnicotinamide [cyto]: symbol CC01286_cyto
- Desmosterol [micro]: symbol CC01067_micro
- Glutamate [ext]: symbol CC00254_ext
- 3_Hydroxystearoyl_ACP [cyto]: symbol CC02294_cyto
- PC182_202 [mito]: symbol CC00099_mito
- Cytosine [cyto]: symbol CC00538_cyto
- D_3_Hydroxyhexanoyl_ACP [cyto]: symbol CC01809_cyto
- NH4+ [cyto]: symbol CC00985_cyto
- Putrescine [ext]: symbol CC00352_ext
- TAG160_161_202 [micro]: symbol CC00154_micro
- 1MG160_3P [mito]: symbol CC00055_mito
- DG182_202_P [cyto]: symbol CC00075_cyto
- Cholesterol_ester_stea [cyto]: symbol CC02218_cyto
- 3_Ureidoisobutyrate [cyto]: symbol CC01591_cyto
- Pyridoxine [cyto]: symbol CC00488_cyto
- Sphingosine [cyto]: symbol CC00491_cyto
- DG182_183 [mito]: symbol CC02447_mito
- N_Acetylneuraminate_9P [cyto]: symbol CC01953_cyto
- CDP_ethanolamine [cyto]: symbol CC00653_cyto
- TAG182_204_205 [micro]: symbol CC00176_micro
- Linolenoyl_CoA [mito]: symbol CC02181_mito
- PI160_161 [cyto]: symbol CC00126_cyto
- O2 [peroxy]: symbol CC00237_peroxy
- PS160_161 [micro]: symbol CC00086_micro
- Glycogenin_G8 [cyto]: symbol CC02324_cyto
- LPC180_00 [micro]: symbol CC00211_micro
- LPC204_00 [micro]: symbol CC00213_micro
- Docosapentaenoic_acid [cyto]: symbol CC00030_cyto
- PS182_203 [lyso]: symbol CC00090_lyso
- LPC00_204 [cyto]: symbol CC00215_cyto
- Cholesterol [peroxy]: symbol CC00398_peroxy
- TAG182_203_204 [micro]: symbol CC00181_micro
- ATP [mito]: symbol CC00232_mito
- Glutamine [mito]: symbol CC00287_mito
- Docosahexaenoic_acid [ext]: symbol CC00031_ext
- Ferrocytochrome b5 [cyto]: symbol CC00839_cyto
- Stearate [ext]: symbol CC01013_ext
- DG180_181_P [cyto]: symbol CC00071_cyto
- DG203_204 [lyso]: symbol CC00069_lyso
- Putrescine [cyto]: symbol CC00352_cyto
- But_2_enoyl_ACP [cyto]: symbol CC01475_cyto
- Mannose [cyto]: symbol CC00374_cyto
- dADP [cyto]: symbol CC00412_cyto
- Cerd181_160 [lyso]: symbol CC00200_lyso
- DG160_161_P [cyto]: symbol CC00070_cyto
- D_4_Phosphopantothenate [cyto]: symbol CC01347_cyto
- Mercaptopyruvate [cyto]: symbol CC00820_cyto
- PC182_204 [cyto]: symbol CC00097_cyto
- Tetracosapentaenoyl_CoA [peroxy]: symbol CC00217_peroxy
- TAG182_203_205 [cyto]: symbol CC00182_cyto
- 1MG181_3P [cyto]: symbol CC02453_cyto
- Orotate [cyto]: symbol CC00476_cyto
- 3_Sulfinoalanine [cyto]: symbol CC00671_cyto
- L_Lactate [peroxy]: symbol CC00397_peroxy
- Cholesterol_ester_gla [lyso]: symbol CC02222_lyso
- PE160_161 [micro]: symbol CC00102_micro
- Ascorbate [cyto]: symbol CC00294_cyto
- Glucono_1,5_lactone_6P [micro]: symbol CC00953_micro
- TAG180_181_205 [cyto]: symbol CC00167_cyto
- Cysteine [mito]: symbol CC00319_mito
- 1MG182_3P [mito]: symbol CC00057_mito
- CDP_DG182_182 [cyto]: symbol CC02460_cyto
- GDP_L_fucose [cyto]: symbol CC00495_cyto
- 5_Hydroxy_L_tryptophan [cyto]: symbol CC00692_cyto
- Actin [cyto]: symbol CC00001_cyto
- myristic_acid [ext]: symbol CC02368_ext
- CMP_N_acetylneuraminate [cyto]: symbol CC00346_cyto
- CDP [cyto]: symbol CC00330_cyto
- L_Lactate [ext]: symbol CC00397_ext
- Lanosterol [micro]: symbol CC01053_micro
- dIDP [cyto]: symbol CC00986_cyto
- TAG160_161_204 [micro]: symbol CC00156_micro
- Tryptophan [ext]: symbol CC00300_ext
- _2E__Decenoyl_ACP [cyto]: symbol CC01816_cyto
- TAG180_181_182 [cyto]: symbol CC00162_cyto
- Valine [ext]: symbol CC00394_ext
- Cytidine [mito]: symbol CC00601_mito
- dUTP [mito]: symbol CC00589_mito
- DG182_204 [lyso]: symbol CC00065_lyso
- trans_Octadec_2_enoyl_CoA [cyto]: symbol CC00034_cyto
- Xanthosine_5P [cyto]: symbol CC00698_cyto
- DG225_226 [lyso]: symbol CC00068_lyso
- Isoleucine [cyto]: symbol CC00554_cyto
- _R__5_Phosphomevalonate [cyto]: symbol CC00890_cyto
- Dihomo_gamma_linolenate [lyso]: symbol CC02296_lyso
- 4,4_Dimethyl_5alpha_cholesta_8,14,24_trien_3beta_ol [micro]: symbol CC02027_micro
- Spermine [cyto]: symbol CC00745_cyto
- 3_Hydroxyisobutyrate [mito]: symbol CC00925_mito
- DG182_182_P [cyto]: symbol CC02454_cyto
- CDP_DG160_161 [mito]: symbol CC00078_mito
- Formaldehyde [mito]: symbol CC00290_mito
- Lysine [mito]: symbol CC00273_mito
- 3_Phosphoserine [cyto]: symbol CC00841_cyto
- 1_Pyrroline_5_carboxylate [mito]: symbol CC01419_mito
- Sphinganine_1P [cyto]: symbol CC00895_cyto
- PC225_226 [lyso]: symbol CC00100_lyso
- DG182_204 [cyto]: symbol CC00065_cyto
- dGTP [cyto]: symbol CC00472_cyto
- Fructose_1P [cyto]: symbol CC00882_cyto
- Hexadecenal [cyto]: symbol CC02419_cyto
- Serine [cyto]: symbol CC00288_cyto
- Creatinine [mito]: symbol CC00758_mito
- FAD [peroxy]: symbol CC00246_peroxy
- Sorbitol [cyto]: symbol CC00761_cyto
- _Hydroxymethylphenyl_succinyl_CoA [peroxy]: symbol CC02014_peroxy
- Squalene 2,3_oxide [peroxy]: symbol CC00865_peroxy
- Tetracosatetraenoyl_CoA [peroxy]: symbol CC00218_peroxy
- Eicosapentaenoic_acid [ext]: symbol CC00025_ext
- Glucose [micro]: symbol CC00260_micro
- Methionine [mito]: symbol CC00295_mito
- Deoxyadenosine [ext]: symbol CC00651_ext
- Linoleate [cyto]: symbol CC01016_cyto
- PI203_204 [micro]: symbol CC00133_micro
- Tiglyl_CoA [mito]: symbol CC01322_mito
- Tetracosapentaenoyl_CoA [cyto]: symbol CC00217_cyto
- LPC180_00 [cyto]: symbol CC00211_cyto
- FAD [micro]: symbol CC00246_micro
- Cholesterol_ester_acetate [lyso]: symbol CC00045_lyso
- Farnesyl_PP [micro]: symbol CC00582_micro
- Adenosine [cyto]: symbol CC00416_cyto
- Urate [ext]: symbol CC00530_ext
- gamma_Linolenoyl_CoA [mito]: symbol CC02182_mito
- TAG182_203_226 [lyso]: symbol CC00185_lyso
- dGDP [cyto]: symbol CC00525_cyto
- Myristoyl_CoA [mito]: symbol CC01191_mito
- Taurine [ext]: symbol CC00442_ext
- stearidonic acid [lyso]: symbol CC02423_lyso
- Dihydrothymine [cyto]: symbol CC00802_cyto
- LDL [ext]: symbol CC02174_ext
- Citrate [cyto]: symbol CC00373_cyto
- Cholesterol_ester_arach [cyto]: symbol CC02223_cyto
- SM_d181_160 [cyto]: symbol CC00208_cyto
- ITP [cyto]: symbol CC00304_cyto
- Protein N6_methyl_L_lysine [cyto]: symbol CC01725_cyto
- DG204_224 [cyto]: symbol CC00064_cyto
- GAR [cyto]: symbol CC01410_cyto
- Oxalosuccinate [cyto]: symbol CC01653_cyto
- 5,10_Methenyl_THF [cyto]: symbol CC00580_cyto
- Aspartate [ext]: symbol CC00275_ext
- 8Z_11Z_14Z_17Z_eicosatetraenoyl_CoA [mito]: symbol CC00148_mito
- CDP_DG225_226 [mito]: symbol CC00084_mito
- 5alpha_Cholesta_7,24_dien_3beta_ol [peroxy]: symbol CC01671_peroxy
- Betaine aldehyde [cyto]: symbol CC00655_cyto
- Phosphocreatine [mito]: symbol CC01140_mito
- DG181_181 [mito]: symbol CC02449_mito
- Fructose [ext]: symbol CC00317_ext
- TAG203_204_205 [micro]: symbol CC00194_micro
- FAD [cyto]: symbol CC00246_cyto
- UDP_glucuronate [micro]: symbol CC00382_micro
- 2_Oxoadipate [mito]: symbol CC00493_mito
- Leucine [mito]: symbol CC00341_mito
- PC203_204 [mito]: symbol CC00101_mito
- Cysteate [mito]: symbol CC00617_mito
- Lauroyl_CoA [cyto]: symbol CC01070_cyto
- DG182_181 [mito]: symbol CC02448_mito
- Cholesterol_ester_ala [lyso]: symbol CC02221_lyso
- CDP_DG182_204 [lyso]: symbol CC00081_lyso
- Proline [mito]: symbol CC00365_mito
- dCDP [mito]: symbol CC00726_mito
- DG182_203 [cyto]: symbol CC00066_cyto
- 2_Amino_3_carboxymuconate semialdehyde [cyto]: symbol CC01508_cyto
- 5alpha_Cholesta_7,24_dien_3beta_ol [micro]: symbol CC01671_micro
- S_Adenosylmethioninamine [cyto]: symbol CC00903_cyto
- PE225_226 [cyto]: symbol CC00108_cyto
- FAD [ext]: symbol CC00246_ext
- PC225_226 [micro]: symbol CC00100_micro
- Acetoacetyl_CoA [mito]: symbol CC00502_mito
- IDP [cyto]: symbol CC00324_cyto
- 14_Demethyllanosterol [micro]: symbol CC01594_micro
- TAG160_161_224 [cyto]: symbol CC00158_cyto
- 6_[_1S,2R__1,2_Dihydroxy_3_triphosphooxypropyl]_7,8_dihydropterin [cyto]: symbol CC01587_cyto
- PC204_224 [cyto]: symbol CC00096_cyto
- PS180_181 [cyto]: symbol CC00087_cyto

This is Karlstaedt2012 - CardioNet, A Human Metabolic Network (BioModels MODEL1212040000).

Organism: Homo sapiens
Publication: PMID 22929619

Karlstaedt2012 - CardioNet, A Human Metabolic Network
CardioNet is a functionally validated metabolic network of the human cardiomyocyte that enables theorectical studies of cellular metabolic processes.
This model is described in the article:
CardioNet: A human metabolic network suited for the study of cardiomyocyte metabolism.
Karlstaedt A, Fliegner D, Kararigas G, Ruderisch HS, Regitz-Zagrosek V, Holzhütter HG.
BMC Syst Biol. 2012 Aug 29;6(1):114.
Abstract:
BACKGROUND: Availability of oxygen and nutrients in the coronary circulation is a crucial determinant of cardiac performance. Nutrient composition of coronary blood may significantly vary in specific physiological and pathological conditions, for example, administration of special diets, long-term starvation, physical exercise or diabetes. Quantitative analysis of cardiac metabolism from a systems biology perspective may help to a better understanding of the relationship between nutrient supply and efficiency of metabolic processes required for an adequate cardiac output. RESULTS:
Here we present CardioNet, the first large-scale reconstruction of the metabolic network of the human cardiomyocyte comprising 1793 metabolic reactions, including 560 transport processes in six compartments. We use flux-balance analysis to demonstrate the capability of the network to accomplish a set of 368 metabolic functions required for maintaining the structural and functional integrity of the cell. Taking the maintenance of ATP, biosynthesis of ceramide, cardiolipin and further important phospholipids as examples, we analyse how a changed supply of glucose, lactate, fatty acids and ketone bodies may influence the efficiency of these essential processes. CONCLUSIONS:
CardioNet is a functionally validated metabolic network of the human cardiomyocyte that enables theorectical studies of cellular metabolic processes crucial for the accomplishment of an adequate cardiac output. (part 2 of 10)